Kinetic measurements of one enzymatic reaction
Mycobacterium tuberculosis: ATP adenylyltransferase (EC 2.7.7.53), Rv2613c (P9WMK9). Source: Purification and molecular characterization of a novel diadenosine 5',5'''-P(1),P(4)-tetraphosphate phosphorylase from Mycobacterium tuberculosis H37Rv (PMID 19778616).
  - reverse direction; recombinant; pH 7.6, 37 °C; Km(P1,P4-Bis(5'-adenosyl) tetraphosphate) 0.0001 ± 1e-06 M, concentration(P1,P4-Bis(5'-adenosyl) tetraphosphate) 0 to 0.0003 M, Vmax 0.0003645 ± 1.275e-05 mol s^-1 g^-1, concentration(Phosphate) 0.005 M
  - reverse direction; recombinant; pH 7.6, 37 °C; Vmax 0.0004493 ± 1.145e-05 mol s^-1 g^-1, concentration(P1,P4-Bis(5'-adenosyl) tetraphosphate) 0.0001 M, concentration(Phosphate) 0 to 0.003 M, Km(Phosphate) 0.00094 ± 6.2e-05 M

Reaction: ATP + ADP <-> Phosphate + P1,P4-Bis(5'-adenosyl) tetraphosphate (SABIO-RK)